Zilpaterol
Bos taurus, Comparative Toxicogenomics Database, MeSH C475840

Effects on cell and tissue processes:
- Zilpaterol affects fatty acid homeostasis, in Serum (PMID 24987078)
- [Zilpaterol affects fatty acid homeostasis] which results in increased abundance of Fatty Acids, Nonesterified, in Serum (PMID 24987078)
- Zilpaterol results in increased positive regulation of multicellular organism growth, in Body Regions (PMID 24987078)
- Zilpaterol affects urate metabolic process, in Serum (PMID 24987078)
- [Zilpaterol affects urate metabolic process] which results in decreased abundance of Urea, in Serum (PMID 24987078)
